TRT2 (SGD:S000006748)
Organism: Saccharomyces cerevisiae S288C
Type: Gene Ontology causal activity model

Annotated activities:
- TRT2 acts in translational elongation [curator inference: PMID 9023104]
- TRT2 has triplet codon-amino acid adaptor activity [match to sequence model: PMID 9023104]
Other statements:
- TRT2 (located in cytosol) [curator inference: PMID 9023104]